A KEGG ortholog group

Diseases
- Hypomyelinating leukodystrophy (H00679)

Functional classification
- KEGG Orthology (KO) > Brite Hierarchies > Protein families: genetic information processing > Membrane trafficking
- Membrane trafficking > Endocytosis > Others > EFR3-PI4KIII alpha complex and associated proteins

Name of this ortholog: protein FAM126
KEGG ortholog K21844
Symbol: FAM126

Genes in model organisms
- Homo sapiens (human): HYCC2, HYCC1
- Mus musculus (house mouse): Hycc2, Hycc1
- Drosophila melanogaster (fruit fly): Hyccin
- Caenorhabditis elegans (nematode): D1069.3
- Arabidopsis thaliana (thale cress): AT5G21050, AT5G64090
- Rattus norvegicus (rat): Hycc2, Hycc1
- Danio rerio (zebrafish): 100534965, hycc1
- Oryza sativa japonica (Japanese rice): 4333940, 4349887

References
- Kawasoe T et al. Isolation and characterization of a novel human gene, DRCTNNB1A, the expression of which is down-regulated by beta-catenin. Cancer Res 60:3354-8 (2000)
